CAR1 (SGD:S000006032)
GO-CAM causal activity model. Organism: Saccharomyces cerevisiae S288C.

Annotated activities:
- CAR1 has arginase activity [direct assay: PMID 2404017]
- CAR1 has manganese ion binding [direct assay: PMID 1939179]
- CAR1 acts in urea cycle [direct assay: PMID 2404017]
- CAR1 has ornithine carbamoyltransferase inhibitor activity [mutant phenotype: PMID 12679340]
- CAR1 has zinc ion binding [direct assay: PMID 1939179]
Other statements:
- CAR1 (located in cytoplasm) [high throughput direct assay: PMID 14562095]
- CAR1 (located in cytosol) [direct assay: PMID 205532]
- CAR1 (located in mating projection tip) [high throughput direct assay: PMID 19053807]
- CAR1 (located in nucleus) [high throughput direct assay: PMID 14562095]